Auxiliary NADH Dehydrogenase Plays a Crucial Role in Redox Homeostasis of Nicotinamide Cofactors in the Absence of the Periplasmic Oxidation System in Gluconobacter oxydans NBRC3293
The Auxiliary NADH Dehydrogenase Plays a Crucial Role in Redox Homeostasis of Nicotinamide Cofactors in the Absence of the Periplasmic Oxidation System in Gluconobacter oxydans NBRC3293. Feronika Heppy Sriherfyna, et al. Appl Environ Microbiol. 2021 Jan;87(2):e02155-20. PMC7783338, F1

Metabolism and nicotinamide cofactors in Gluconobacter oxydans on glucose. Redox reactions are shown with the locus tags for the genes of G. oxydans ATCC 621H, except for a-NDH, which is not found in the ATCC 621H genome. The locus tag of G. oxydans DSM3504 is used for a-NDH. Glucose is metabolized to acetic acid via the pentose phosphate pathway (PPP) or Entner-Doudoroff pathway (EDP) in G. oxydans. In the early stage of the glucose metabolism, only one route for the oxidation of gluconate and the reduction of 5-keto-gluconate is shown for simplicity. Another route not shown here is also possible via the membrane-bound gluconate 2-dehydrogenase (GOX1230-1232) and the 2-keto-gluconate reductase (GOX0417). GDH, membrane-bound glucose dehydrogenase; GLDH, membrane-bound glycerol dehydrogenase; EMP, Embden-Meyerhof-Parnas pathway; TCA, tricarboxylic acid cycle; GAP, glyceraldehyde-3-phosphate; THase, transhydrogenase; p-NDH, primary NADH dehydrogenase; a-NDH, auxiliary NADH dehydrogenase.

Possible Homo sapiens genes, matched automatically to the figure's text: MAEA, GLUD1, UGDH, H6PD, CRYL1, DECR1, HAO1, RASA1, RGS6, GLIS3
